Organism: Homo sapiens

Regulation collected from pathway and interaction resources:
- Binding partners, no direction known: BEGAIN [HPRD, SPIKE; PMID 16189514]; CCDC85B [HPRD, SPIKE; PMID 16189514]; CEP44 [HPRD, SPIKE; PMID 16189514]; DPPA2 [HPRD, SPIKE; PMID 16189514]; DVL2 [HPRD, SPIKE; PMID 16189514, 16713569]; GOLGA2 [HPRD, IntAct, SPIKE; PMID 16189514, 25416956, 27107012, 32296183]; HOOK1 [HPRD, SPIKE; PMID 16189514]; HOOK2 [HPRD, HuRI, SPIKE; PMID 16189514]; KRT40 [HuRI, IntAct; PMID 25416956, 32296183]; KRTAP4-12 [HPRD, SPIKE; PMID 16189514, 16713569]; LDOC1 [HPRD, HuRI, SPIKE; PMID 16189514]; PRPF31 [HINT, IntAct; PMID 25910212, 25416956]; SSX2IP [HuRI, IntAct; PMID 25416956, 32296183]; TRIM23 [HPRD, HuRI, SPIKE; PMID 16189514]; TRIM41 [HuRI, IntAct; PMID 25416956, 32296183]; TRIM54 [HuRI, IntAct; PMID 25416956, 32296183]; ZBTB8A [HuRI, SPIKE; PMID 16189514]; ZC4H2 [HuRI, IntAct; PMID 25416956, 32296183]; ZNF165 [HPRD, HuRI, SPIKE; PMID 16189514]; [this gene product] [HuRI, IntAct; PMID 25416956, 32296183]

Intercellular roles and location: intracellular

Target: ZNF250
Identifier: P15622
Protein name: Zinc finger protein 250